Transcription factor: ATF7 (activating transcription factor 7)
Species: Homo sapiens
Database: CollecTRI
Content: signed transcription factor to target gene interactions collected from curated and text-mined resources

Activated targets (4):
- TGFB2 (transforming growth factor beta 2): GEREDB; PMID 11566021
- CXCL2 (C-X-C motif chemokine ligand 2): CytReg; PMID 26322480
- TNF (tumor necrosis factor): CytReg; PMID 26322480
- TAF12 (TATA-box binding protein associated factor 12): ExTRI, TRRUST; PMID 15735663

Repressed targets (1):
- CCL3 (C-C motif chemokine ligand 3): CytReg; PMID 26322480

Targets with no sign in the literature, counted as activated by default (3):
- ERBB2 (erb-b2 receptor tyrosine kinase 2): TRRUST; PMID 10698518
- SELE (selectin E): ExTRI; PMID 8288576
- PTGDR (prostaglandin D2 receptor): ExTRI; PMID 9556576
